Automatic matches of the figure's words to Homo sapiens gene names (unchecked): MTOR, ARF6, PLD1, PLD2, CD63

Caption: Arf6 signaling pathway, the inhibitors used in this study, and a model of MuLV Gag release. Some effector molecules in the Arf6 signaling pathway are shown with the inhibitors used in the study. The blue arrows depict the trafficking of MuLV Gag in the model. The solid and broken arrows show the virus release pathways under the controlled (solid) and overactivated (broken) Arf6 conditions. PIP3, phosphatidylinositol (3,4,5)-trisphosphate, ULK, Unc51-like kinase
Paper: Evidence for Involvement of ADP-Ribosylation Factor 6 in Intracellular Trafficking and Release of Murine Leukemia Virus Gag. Hyokyun Kang, et al. Cells. 2024 Feb;13(3). PMC10854678, F9
Pathway figure: Arf6 signaling pathway, the inhibitors used in this study, and a model of MuLV Gag release
